Kinetic measurements of one enzymatic reaction
Homo sapiens: kynurenine---oxoglutarate transaminase (EC 2.6.1.7), AADAT (Q8N5Z0). Source: Substrate specificity and structure of human aminoadipate aminotransferase/kynurenine aminotransferase II (PMID 18620547).
  forward direction; cofactor Pyridoxal phosphate; rate law Michaelis-Menten; recombinant; pH 7.4, 37 °C; concentration(2-Oxovaline) 0.00047 to 0.06 M, concentration(L-Kynurenine) 0.01 M, kcat/Km(2-Oxovaline) 71.67 M^-1 s^-1, Km(2-Oxovaline) 0.0129 ± 0.0029 M, kcat 0.9183 ± 0.07667 s^-1, concentration(Pyridoxal phosphate) 4e-05 M, concentration(unknown compound) 0.04 mg/ml

Reaction: L-Kynurenine + 2-Oxovaline <-> Unknown + 4-(2-Aminophenyl)-2,4-dioxobutanoate (SABIO-RK)
MetaNetX Reaction: MNXR132501